XMP biosynthesis via salvage pathway in Streptococcus pyogenes serotype M3 (strain ATCC BAA-595 / MGAS315)

Class: Purine metabolism

Sub-pathway: XMP from xanthine
Step 1 of 1: Xanthine phosphoribosyltransferase, gene xpt (SpyM3_0794), UniProt P0DH48, EC 2.4.2.22
  XMP + diphosphate = xanthine + 5-phospho-alpha-D-ribose 1-diphosphate [RHEA:10800]
  Location: Cytoplasm
  Function: Converts the preformed base xanthine, a product of nucleic acid breakdown, to xanthosine 5'-monophosphate (XMP), so it can be reused for RNA or DNA synthesis.
  Evidence for the pathway: by sequence model
